l‐dopa metabolic pathway
Levodopa‐Induced Neuropathy: A Systematic Review. Alberto Romagnolo, et al. Mov Disord Clin Pract. 2019 Feb;6(2):96-103. PMC6384168, F1

l‐dopa metabolic pathway. l‐dopa is methylated by COMT through donation of a methyl group by S‐adenosylmethionine (SAM). This reaction results in production of SAH and, then, Hcy, which is catabolized through two possible metabolic pathways: (1) remethylation to methionine, which requires 5‐methyltetrahydrofolate (5‐CH3‐THF) as a methyl donor and vitamin B12 (B12) as enzymatic cofactor; (2) trans‐sulfuration to cysteine, which requires vitamin B6 (B6) as a cofactor. This latter pathway results in the formation of L‐methylmalonyl‐CoA, which is metabolized to succinyl‐CoA or, in case of vitB12 deficiency, to MMA. As a final result, chronic intake of l‐dopa can lead to accumulation of Hcy and MMA, as well as to depletion of vitB6, vitB12, and folate. Abbreviations: 3‐OMD, 3‐O‐methyldopa; 5,10‐CH2‐THF, 5,10‐methylenetetrahydrofolate.
